A KEGG ortholog group

## Pathways
* Lysosome (map04142)

## Functional classification
* KEGG Orthology (KO) > Brite Hierarchies > Protein families: genetic information processing > Membrane trafficking
* Membrane trafficking > Endoplasmic reticulum (ER) - Golgi transport > Others > Oxysterol-binding proteins

This ortholog is oxysterol-binding protein 1.
KEGG ortholog K20456
Symbol: OSBP

## Genes in model organisms
* Homo sapiens (human): OSBP
* Mus musculus (house mouse): Osbp
* Drosophila melanogaster (fruit fly): Osbp
* Caenorhabditis elegans (nematode): obr-1
* Saccharomyces cerevisiae (budding yeast): SWH1, OSH2
* Arabidopsis thaliana (thale cress): ORP1D, ORP1A, ORP1B, ORP3B, ORP1C, ORP2B, ORP2A, UNE18, ORP3C
* Rattus norvegicus (rat): Osbp
* Danio rerio (zebrafish): osbp
* Schizosaccharomyces pombe (fission yeast): osh2
* Oryza sativa japonica (Japanese rice): 4332402, 4344687, 4349338, 9270471

## Cross-references
* GO: 0008142 0015248 0070273

## References
* Mesmin B et al. A four-step cycle driven by PI(4)P hydrolysis directs sterol/PI(4)P exchange by the ER-Golgi tether OSBP. Cell 155:830-43 (2013) doi:10.1016/j.cell.2013.09.056
* Umate P. Oxysterol binding proteins (OSBPs) and their encoding genes in Arabidopsis and rice. Steroids 76:524-9 (2011) doi:10.1016/j.steroids.2011.01.007
